MNXR201981: reaction in the MetaNetX namespace

Reaction: diphosphate + tardioxopiperazine B = dimethylallyl diphosphate + preechinulin
Mass and charge balanced.

The same reaction in each source database:
- Rhea 73775: preechinulin + dimethylallyl diphosphate = tardioxopiperazine B + diphosphate
